IMP biosynthesis via de novo pathway in Shewanella baltica (strain OS155 / ATCC BAA-1091)

Class: Purine metabolism

Sub-pathway: 5-amino-1-(5-phospho-D-ribosyl)imidazole-4-carboxamide from 5-amino-1-(5-phospho-D-ribosyl)imidazole-4-carboxylate
Step 1 of 2: Phosphoribosylaminoimidazole-succinocarboxamide synthase, gene purC (Sbal_3785), UniProt A3D944, EC 6.3.2.6
  5-amino-1-(5-phospho-D-ribosyl)imidazole-4-carboxylate + L-aspartate + ATP = (2S)-2-[5-amino-1-(5-phospho-beta-D-ribosyl)imidazole-4-carboxamido]succinate + ADP + phosphate + 2 H(+) [RHEA:22628]
  Evidence for the pathway: by sequence model

Sub-pathway: N(2)-formyl-N(1)-(5-phospho-D-ribosyl)glycinamide from N(1)-(5-phospho-D-ribosyl)glycinamide (formate route)
Step 1 of 1: Formate-dependent phosphoribosylglycinamide formyltransferase, gene purT (Sbal_0989), UniProt A3D1A0, EC 6.3.1.21
  N(1)-(5-phospho-beta-D-ribosyl)glycinamide + formate + ATP => N(2)-formyl-N(1)-(5-phospho-beta-D-ribosyl)glycinamide + ADP + phosphate + H(+) [RHEA:24829]
  Function: Involved in the de novo purine biosynthesis. Catalyzes the transfer of formate to 5-phospho-ribosyl-glycinamide (GAR), producing 5-phospho-ribosyl-N-formylglycinamide (FGAR). Formate is provided by PurU via hydrolysis of 10-formyl-tetrahydrofolate.
  Evidence for the pathway: by sequence model

Sub-pathway: 5-amino-1-(5-phospho-D-ribosyl)imidazole from N(2)-formyl-N(1)-(5-phospho-D-ribosyl)glycinamide
Step 2 of 2: Phosphoribosylformylglycinamidine cyclo-ligase, gene purM (Sbal_1735), UniProt A3D3D1, EC 6.3.3.1
  2-formamido-N(1)-(5-O-phospho-beta-D-ribosyl)acetamidine + ATP = 5-amino-1-(5-phospho-beta-D-ribosyl)imidazole + ADP + phosphate + H(+) [RHEA:23032]
  Location: Cytoplasm
  Evidence for the pathway: by sequence model
